Protoheme biosynthesis in Gloeobacter violaceus (strain ATCC 29082 / PCC 7421)

Class: Porphyrin-containing compound metabolism

Sub-pathway: protoheme from protoporphyrin-IX
Step 1 of 1: Ferrochelatase, gene hemH (gll0839), UniProt Q7NMC7, EC 4.98.1.1
  heme b + 2 H(+) = protoporphyrin IX + Fe(2+) [RHEA:22584]
  Location: Cytoplasm
  Evidence for the pathway: by sequence model
